EC 1.1.1.165: 2-alkyn-1-ol dehydrogenase (BRENDA)
Reaction: 2-butyne-1,4-diol + NAD+ = 4-Hydroxy-2-butynal + NADH + H+
Class: Oxidoreductases > Acting on the CH-OH group of donors > With NAD+ or NADP+ as acceptor
BRENDA pathways: propanol degradation
KEGG pathways: Propanoate metabolism
MetaCyc pathways: (S)-propane-1,2-diol degradation

Miyoshi, T.; Sato, H.; Harada, T. Purification and characterization of 2-alkyne-1-ol dehydrogenase induced by 2-butyne-1,4-diol in Fusarium merismoides B11 (1974), Biochim. Biophys. Acta, 358, 231-239.
Organisms: Fusarium merismoides, Fusarium merismoides B11
Protein: strainB11 [Fusarium merismoides, Fusarium merismoides B11]
Natural substrates and products: 2-butyne-1,4-diol + NAD+ -> 4-hydroxybut-2-ynal + NADH [Fusarium merismoides]
Substrates and products: 1,2,4-butanetriol + NAD+ -> ? + NADH (low activity) [Fusarium merismoides, Fusarium merismoides B11]; 1,2-butanediol + NAD+ -> 1-hydroxybutan-2-one + NADH (low activity) [Fusarium merismoides, Fusarium merismoides B11]; 1,2-propanediol + NAD+ -> 1-hydroxy-2-propanal + NADH [Fusarium merismoides, Fusarium merismoides B11]; 1,4-butanediol + NAD+ -> 1-hydroxy-4-butanal + NADH [Fusarium merismoides, Fusarium merismoides B11]; 1,6-hexanediol + NAD+ -> 1-hydroxy-6-hexanal + NADH (low activity) [Fusarium merismoides]; 1-butene-3-ol + NAD+ -> 1-buten-3-one + NADH (low activity) [Fusarium merismoides]; 1-butyne-3-ol + NAD+ -> 1-butyne-3-one + NADH (very low activity) [Fusarium merismoides]; 2-butene-1-ol + NAD+ -> 2-butene-1-al + NADH (cis-trans mixture, very low activity) [Fusarium merismoides]; 2-butyne-1-ol + NAD+ -> 2-butyn-1-al + NADH (highest activity) [Fusarium merismoides]; 2-propene-1-ol + NAD+ -> 2-propene-1-al + NADH (low activity) [Fusarium merismoides]; 2-propyne-1-ol + NAD+ -> 2-propyn-1-al + NADH [Fusarium merismoides]; 3-butyne-1-ol + NAD+ -> 3-butyn-1-al + NADH (very low activity) [Fusarium merismoides]; n-propanol + NAD+ -> n-propanal + NADH (low activity) [Fusarium merismoides, Fusarium merismoides B11]; trans-2-butene-1,4-diol + NAD+ -> ? + NADH [Fusarium merismoides]
Cofactors: NAD+ [Fusarium merismoides]; NADP+ (one third of the activity compared to NAD+) [Fusarium merismoides]
Inhibitors (-): CuCl2 (complete inhibition at 2 mM) [Fusarium merismoides]; HgCl2 (complete inhibition at 2 mM) [Fusarium merismoides]; iodoacetic acid (complete inhibition at 2 mM) [Fusarium merismoides]; KCN (slight inhibition at 2 mM) [Fusarium merismoides]; NaN3 (slight inhibition at 2 mM) [Fusarium merismoides]; Ni2+ (84% inhibition at 2 mM) [Fusarium merismoides]; p-chloromercuribenzoate (complete inhibition at 2 mM) [Fusarium merismoides]; Zn2+ (55% inhibition at 2 mM) [Fusarium merismoides]
KM: 9.1 mM for 2-butyne-1,4-diol [Fusarium merismoides]
Specific activity: 751.1 µmol/min/mg [Fusarium merismoides]
Source tissue: culture condition:2-butyne-1,4-diol-grown cell (highest induction of enzyme formation by use of 2-butyne-1,4-diol-containing growth media) [Fusarium merismoides]
pH optimum: 7.5-8.5 [Fusarium merismoides]
pH stability: 5.8-8.5 (stable between) [Fusarium merismoides]
Thermal stability: 40 °C (stable below, rapid decrease of activity above) [Fusarium merismoides]
Stability: highly labile, even in the presence of DTT [Fusarium merismoides]
Storage: 5°C, 2 days [Fusarium merismoides]
Purification: to homogeneity, chromatography techniques [Fusarium merismoides]